cucurbitacin Delta(23)-reductase
Rhea reaction RHEA:20653

Enzyme classification: EC 1.3.1.5, cucurbitacin Delta(23)-reductase
Equation: 23,24-dihydrocucurbitacin B + NAD(+) = cucurbitacin B + NADH + H(+)
Left side:
- 23,24-dihydrocucurbitacin B: CHEBI:62217; formula C32H48O8, charge 0; SMILES CC(=O)OC(C)(C)CCC(=O)[C@](C)(O)[C@H]1[C@H](O)C[C@@]2(C)[C@@H]3CC=C4[C@@H](C[C@H](O)C(=O)C4(C)C)[C@]3(C)C(=O)C[C@]12C
- NAD(+) [NAD(1−)]: CHEBI:57540; formula C21H26N7O14P2, charge -1; SMILES NC(=O)c1ccc[n+]([C@@H]2O[C@H](COP(=O)([O-])OP(=O)([O-])OC[C@H]3O[C@@H](n4cnc5c(N)ncnc54)[C@H](O)[C@@H]3O)[C@@H](O)[C@H]2O)c1
Right side:
- cucurbitacin B: CHEBI:3941; formula C32H46O8, charge 0; SMILES CC(=O)OC(C)(C)/C=C/C(=O)[C@](C)(O)[C@H]1[C@H](O)C[C@@]2(C)[C@@H]3CC=C4[C@@H](C[C@H](O)C(=O)C4(C)C)[C@]3(C)C(=O)C[C@]12C
- NADH [NADH(2−)]: CHEBI:57945; formula C21H27N7O14P2, charge -2; SMILES NC(=O)C1=CN([C@@H]2O[C@H](COP(=O)([O-])OP(=O)([O-])OC[C@H]3O[C@@H](n4cnc5c(N)ncnc54)[C@H](O)[C@@H]3O)[C@@H](O)[C@H]2O)C=CC1
- H(+) [hydron]: CHEBI:15378; formula H, charge 1; SMILES [H+]
Reaction SMILES (left to right): [H][C@@]12C/C=C3/C(C)(C)C(=O)[C@@H](O)C[C@@]3([H])[C@]1(C)C(=O)C[C@@]1(C)[C@@]2(C)C[C@@H](O)[C@]1([H])[C@@](C)(O)C(=O)CCC(C)(C)OC(C)=O.NC(=O)C1=CC=C[N+]([C@@H]2O[C@H](COP(=O)([O-])OP(=O)([O-])OC[C@H]3O[C@@H](N4C=NC5=C4N=CN=C5N)[C@H](O)[C@@H]3O)[C@@H](O)[C@H]2O)=C1>>[H][C@@]12C/C=C3/C(C)(C)C(=O)[C@@H](O)C[C@@]3([H])[C@]1(C)C(=O)C[C@@]1(C)[C@@]2(C)C[C@@H](O)[C@]1([H])[C@@](C)(O)C(=O)/C=C/C(C)(C)OC(C)=O.NC(=O)C1=CN([C@@H]2O[C@H](COP(=O)([O-])OP(=O)([O-])OC[C@H]3O[C@@H](N4C=NC5=C4N=CN=C5N)[C@H](O)[C@@H]3O)[C@@H](O)[C@H]2O)C=CC1.[H+]
Status: approved, chemically balanced.
Cross-references: MetaCyc CUCURBITACIN-DELTA-23-REDUCTASE-RXN; KEGG R03763

Literature: PMID:5640163, PMID:4384331
